One subsystem of Curated model of A. baumannii ATCC 19606 (BioModels MODEL2406250008), a genome-scale metabolic model of Acinetobacter baumannii ATCC 19606 = CIP 70.34 = JCM 6841: 1 reaction and 2 genes.

reaction | equation | compartment | EC | gene rule | PMID
Fructose PTS system | External D-Fructose [extracellular] + Phosphoenolpyruvate [cytoplasm] -> D-Fructose 1-phosphate [cytoplasm] + Pyruvate [cytoplasm] | several | 2.7.1.69 | PROKKA_02683 and PROKKA_02681 | -

Genes: PROKKA_02683, PROKKA_02681

Subsystem: FRU transport